EC 1.1.1.281: GDP-4-dehydro-6-deoxy-D-mannose reductase

Other names: GDP-4-keto-6-deoxy-D-mannose reductase; GDP-6-deoxy-D-lyxo-4-hexulose reductase
Class: Oxidoreductases (EC 1.-.-.-) > Acting on the CH-OH group of donors (EC 1.1.-.-) > With NAD(+) or NADP(+) as acceptor (EC 1.1.1.-)
Reaction catalysed:
- GDP-alpha-D-rhamnose + NAD(+) = GDP-4-dehydro-alpha-D-rhamnose + NADH + H(+)
- GDP-alpha-D-rhamnose + NADP(+) = GDP-4-dehydro-alpha-D-rhamnose + NADPH + H(+)
Rhea reactions: GDP-alpha-D-rhamnose + NAD(+) = GDP-4-dehydro-alpha-D-rhamnose + NADH + H(+) (RHEA:13825); GDP-alpha-D-rhamnose + NADP(+) = GDP-4-dehydro-alpha-D-rhamnose + NADPH + H(+) (RHEA:13829)
Comments:
- Differs from EC 1.1.1.187 in that the only product formed is GDP-alpha-D-rhamnose (GDP-6-deoxy-alpha-D-mannose).
- D-rhamnose is a constituent of lipopolysaccharides of Gram-negative plant and human pathogenic bacteria.

Swiss-Prot proteins (2 in 2 organisms):
- Aneurinibacillus thermoaerophilus: rmd (Q6T1X6)
- Pseudomonas aeruginosa (strain ATCC 15692 / DSM 22644 / CIP 104116 / JCM 14847 / LMG 12228 / 1C / PRS 101 / PAO1): rmd (Q9HTB6)
